Decreased, Decreased fecundity
Key event 527, AOP-Wiki

Level of organisation: Individual
Component: object fertility (D005298), action decreased
Component: process reduced fertility (MP:0001921), object fertility (D005298), action decreased

Part of:
- Xenobiotic Inhibition of Dopamine-beta-Hydroxylase and subsequent reduced fecundity (AOP 73, as adverse outcome)
- Alpha-noradrenergic antagonism leads to reduced fecundity via delayed ovulation (AOP 126, as adverse outcome)